Organism: Homo sapiens
Source: CORUM
Cell line: Sf9 cells
Purification: coimmunoprecipitation
Reference: PMID 25733868

Subunits (3):
- GNAS (GNAS complex locus): Guanine nucleotide-binding protein G(s) subunit alpha isoforms short
- GNB3 (G protein subunit beta 3): Guanine nucleotide-binding protein G(I)/G(S)/G(T) subunit beta-3
- GNG10 (G protein subunit gamma 10): Guanine nucleotide-binding protein G(I)/G(S)/G(O) subunit gamma-10

Complex: Heterotrimeric G protein complex (GNAS-L, GNB3, GNG10)
GNAS is alternatively spliced, the variant in this complex is GNAS-L.
Synonyms: GNAS-L-GNB3-GNG10 complex; G protein alpha-beta-gamma trimer; G-protein alpha(s)-L-beta3-gamma10 complex
Functions: heterotrimeric G-protein complex; signal transduction; regulation of G protein-coupled receptor signaling pathway
